Pathway: fatty acid beta-oxidation
Organism: Colwellia psychrerythraea (strain 34H / ATCC BAA-681) (Vibrio psychroerythus)

Class: Lipid metabolism

Member: 3-ketoacyl-CoA thiolase, gene fadA (CPS_0392), UniProt Q489W4, EC 2.3.1.16
  an acyl-CoA + acetyl-CoA = a 3-oxoacyl-CoA + CoA [RHEA:21564]
  Location: Cytoplasm
  Function: Catalyzes the final step of fatty acid oxidation in which acetyl-CoA is released and the CoA ester of a fatty acid two carbons shorter is formed.
  Evidence for the pathway: by sequence model
Member: Fatty acid oxidation complex subunit alpha, gene fadB (CPS_0393), UniProt Q489W3, EC 4.2.1.17, 5.1.2.3, 5.3.3.8, 1.1.1.35
  a (3S)-3-hydroxyacyl-CoA + NAD(+) = a 3-oxoacyl-CoA + NADH + H(+) [RHEA:22432]
  a (3S)-3-hydroxyacyl-CoA = a (2E)-enoyl-CoA + H2O [RHEA:16105]
  a 4-saturated-(3S)-3-hydroxyacyl-CoA = a (3E)-enoyl-CoA + H2O [RHEA:20724]
  (3S)-3-hydroxybutanoyl-CoA = (3R)-3-hydroxybutanoyl-CoA [RHEA:21760]
  a (3Z)-enoyl-CoA = a 4-saturated (2E)-enoyl-CoA [RHEA:45900]
  a (3E)-enoyl-CoA = a 4-saturated (2E)-enoyl-CoA [RHEA:45228]
  Evidence for the pathway: by sequence model
Member: 3-ketoacyl-CoA thiolase, gene fadI (CPS_3157), UniProt Q47ZB6, EC 2.3.1.16
  an acyl-CoA + acetyl-CoA = a 3-oxoacyl-CoA + CoA [RHEA:21564]
  Location: Cytoplasm
  Function: Catalyzes the final step of fatty acid oxidation in which acetyl-CoA is released and the CoA ester of a fatty acid two carbons shorter is formed.
  Evidence for the pathway: by sequence model
